Phase 4 - resting membrane potential

Organism: Homo sapiens
Source: Reactome R-HSA-5576886; GO: cardiac conduction (GO:0061337)

Phase 4 describes the membrane potential when a cell is not being stimulated. The normal resting potential in the ventricular myocardium is between -85 to -95 mV. The membrane is most permeable to K+ and relatively impermeable to other ions therefore the K+ gradient across the cell membrane is the key determinant in the normal resting potential (Park & Fishman 2011, Grant 2009). In this phase, K+ currents are generated by inward rectifier potassium channels (KCNJs) and tandem pore domain K+ channels (KCNKs). Some Na+/K+-ATPases and Na+/Ca2+-exchangers can also play roles during this phase.
Evidence (PubMed): 21357845, 19808464

Parent pathway: Cardiac conduction

Steps (the source gives no order):

(1) Activation of classical Kir channels
K+ [extracellular region] → K+ [cytosol]
Enzyme or catalyst: KCNJ tetramer [plasma membrane], inward rectifier potassium channel activity
Activation of classical Kir (K+ inwardly rectifying) channels (KCNJ2, 4, 12 and 14) results in K+ influx which contributes to the maintenance of the membrane potential (Phase 4 of the action potential). The current created by this flow of K+ is called the inward rectifying current (IK1). A channel that is inwardly-rectifying is one that passes current more easily into the cell than out of the cell. At membrane potentials negative to potassium's reversal potential, KCNJs support the flow of K+ ions into the cell, pushing the membrane potential back to the resting potential. Two factors regulate K+ permeability - cell permeability to K+ is increased at more negative membrane potentials and increasing extracellular K+ concentrations.
When the membrane potential is positive to the channel's resting potential (such as in Phase 3 of the action potential), these channels pass very little charge out of the cell. This may be due to the channel's pores being blocked by internal Mg2+ and endogenous polyamines such as spermine (Shin & Lu 2005).
Inwardly rectifying (Kir) channels contribute to potassium leak, stabilizing cells near the equilibrium reversal potential of potassium (EK). Kir channels pass small outward currents because of pore blockade by internal magnesium and polyamines; at potentials negative to EK, large inward currents are passed upon relief from blockade.
Where:
  KCNJ tetramer = complex of 4 KCNJs
  KCNJs = any of KCNJ2, KCNJ4, KCNJ12, KCNJ14
Evidence (PubMed): 15795311

(2) KCNK dimers transport K+ from cytosol to extracellular region
K+ [cytosol] → K+ [extracellular region]
Enzyme or catalyst: KCNK dimers [plasma membrane], potassium channel activity
Potassium channels control neuronal excitability through influence over the duration, frequency and amplitude of action potentials. Potassium channels that are active at rest inhibit depolarization toward firing threshold, and thus suppress excitation. Conversely, potassium channels activated at depolarized potentials do not interfere with rise to threshold, but do facilitate recovery and repetitive firing. Tandem pore domain K+ channels (K2p) produce leak K+ current which stabilizes negative membrane potential and counter balances depolarization. These channels are regulated by voltage independent mechanisms such as membrane stretch, pH, temperature (Goldstein et al. 2005, Lotshaw 2007, Enyedi & Czirja 2010). Tandem pore domain K+ channels have been classified into six subfamilies; tandem pore domains in weak rectifying K+ channel (TWIK), TWIK-related K+ channel (TREK), TWIK-related acid-sensitive K+ channel (TASK), TWIK-related alkaline pH-activated K+ channel (TALK), tandem pore domain halothane-inhibted K+ channel (THIK), TWIK-releated spinal cord K+ channel). outwardly rectifying channel that is sensitive to changes in extracellular pH and is inhibited by extracellular acidification. Also referred to as an acid-sensitive potassium channel, it is activated by the anesthetics halothane and isoflurane.
Where:
  KCNK dimers = any of TWIK1 dimers, KCNK15 dimer, TASK 1 homomer, TWIK2 dimers, KCNK10 dimer, KCNK12 dimer, KCNK13 dimer, TALK1 homomer, TALK 2 homomer, TRESK homodimer, KCNK2 dimer, KCNK4 dimer, KCNK5 dimer, KCNK7 dimer, KCNK9 dimer
  TWIK1 dimers = complex of 2 KCNK1
  KCNK15 dimer = complex of 2 KCNK15
  TASK 1 homomer = complex of 2 KCNK3
  TWIK2 dimers = complex of 2 KCNK6
  KCNK10 dimer = complex of 2 KCNK10
  KCNK12 dimer = complex of 2 KCNK12
  KCNK13 dimer = complex of 13 KCNK13
  TALK1 homomer = complex of 2 KCNK16
  TALK 2 homomer = complex of 2 KCNK17
  TRESK homodimer = complex of 2 KCNK18
  KCNK2 dimer = complex of 2 KCNK2
  KCNK4 dimer = complex of 2 KCNK4
  KCNK5 dimer = complex of 2 KCNK5
  KCNK7 dimer = complex of 2 KCNK7
  KCNK9 dimer = complex of 2 KCNK9
Evidence (PubMed): 17652773, 20393194, 16382106

Genes (19): KCNJ12, KCNJ14, KCNJ2, KCNJ4, KCNK1, KCNK10, KCNK12, KCNK13, KCNK15, KCNK16, KCNK17, KCNK18, KCNK2, KCNK3, KCNK4, KCNK5, KCNK6, KCNK7, KCNK9